Organism: Homo sapiens
Source: HPA subcellular, main location

Members (2):
GARIN1B, TYMP

Category: Golgi apparatus;Nuclear bodies